Causal activity model. Organism: Mus musculus.

1. activity of Ccdc134 [PMID 34382738]
   occurs in: Purkinje cell [PMID 34382738]
2. activity of Ccdc134 [PMID 34382738]
   is causally upstream of or within step 3 (cerebellum development) [PMID 34382738]
3. cerebellum development
   occurs in: neural stem cell [PMID 34382738]
4. activity of Ccdc134 [PMID 34382738]
   is causally upstream of or within step 5 (cerebellum morphogenesis) [PMID 34382738]
5. cerebellum morphogenesis
   occurs in: neural stem cell [PMID 34382738]
6. activity of Ccdc134 [PMID 34382738]
   is causally upstream of or within step 7 (homeostasis of number of cells) [PMID 34382738]
7. homeostasis of number of cells
   occurs in: Purkinje cell [PMID 34382738]
8. activity of Ccdc134 [PMID 34382738]
   is causally upstream of or within step 9 (dendrite extension) [PMID 34382738]
9. dendrite extension
   occurs in: Purkinje cell [PMID 34382738]
10. activity of Ccdc134 [PMID 34382738]
   is causally upstream of or within cerebellar granule cell differentiation [PMID 34382738]
11. activity of Ccdc134 [PMID 34382738]
   is causally upstream of or within motor learning [PMID 34382738]
12. activity of Ccdc134 [PMID 34382738]
   is causally upstream of or within cytoskeletal motor activity [PMID 34382738]
13. activity of Ccdc134 [PMID 34382738]
   is causally upstream of or within Wnt signaling pathway [PMID 34382738]
14. activity of Ccdc134 [PMID 34382738]
   is causally upstream of or within step 15 (gene expression) [PMID 34382738]
15. gene expression
   input: Atxn1 [PMID 34382738]

Gene products: Atxn1, Ccdc134

Model: Ccdc134 mouse PMID:34382738